CHRAC1 (chromatin accessibility complex 1)
Signalling relations curated in SPIKE. Organism: Homo sapiens.

Interacts with: ERCC5 (IP) [PMID 16713569]; POLE3 (IP) [PMID 16189514]; SMARCA5 (IP) [PMID 16189514]